MNXR145849: 2-Oxoadipate:lipoamde 2-oxidoreductase(decarboxylating and

Reaction: (R)-lipoamide + 2-oxoadipate = CO2 + S-Glutaryldihydrolipoamide
Not balanced or not checked.
Compounds:
- (R)-lipoamide (MNXM1024; chebi:83094), C8H15NOS2, charge 0, SMILES NC(=O)CCCC[C@@H]1CCSS1
- 2-oxoadipate (MNXM263; chebi:57499), C6H6O5, charge -2, SMILES O=C([O-])CCCC(=O)C(=O)[O-]
- CO2 (MNXM13; chebi:16526), CO2, charge 0, SMILES O=C=O
- S-Glutaryldihydrolipoamide (MNXM740469; seedM:cpd03672)
EC numbers: 1.2.4.2 (oxoglutarate dehydrogenase (succinyl-transferring))

The same reaction in each source database:
- ModelSEED rxn01424 (2-Oxoadipate:lipoamde 2-oxidoreductase(decarboxylating and; 2-Oxoadipate:lipoamde 2-oxidoreductase(decarboxylating and acceptor-succinylating); OXOADLR; acceptor-succinylating)): H+ + Lipoamide + 2-Oxoadipate = CO2 + S-Glutaryldihydrolipoamide
